Data on one enzyme class from the literature (BRENDA) (part 7 of 15)
Reaction: beta-D-glucopyranosyl-(1-3)-beta-D-glucopyranosyl-(1-3)-beta-D-glucopyranosyl-(1-4)-beta-D-glucopyranosyl-(1-3)-beta-D-glucopyranose + 4 H2O = 5 beta-D-glucopyranose

kcat (continued):
- 5003 s-1 for lichenan (pH 5.0, 50°C, mutant W203Y, calculated as reducing sugar released from substrate); Fibrobacter succinogenes [Huang 2012]
- 504 s-1 for lichenan (mutant N72Q, calculated as D-glucose units released from lichenan); Fibrobacter succinogenes [Tsai 2008a]
- 5090 s-1 for lichenan (pH 5.0, 50°C, mutant V18Y/W203Y, calculated as reducing sugar released from substrate); Fibrobacter succinogenes [Huang 2012]
- 5476 s-1 for lichenan (mutant W203F, calculated as D-glucose units released from lichenan); Fibrobacter succinogenes [Lin 2009]
- 5750 s-1 for Barley beta-glucan (pH 6.0, 55°C); Bacillus pumilus [Elgharbi 2017]
- 6.2 s-1 for Barley beta-glucan (pH 6.6, 70°C); Thermotoga maritima [Khan 2007]
- 60 s-1 for lichenan (isozyme EG1, pH 5.0, 50°C); Bacillus licheniformis [Chaari 2012]
- 608 s-1 for lichenan (mutant G207-, calculated as D-glucose units released from lichenan); Fibrobacter succinogenes [Lin 2009]
- 627 s-1 for lichenan (Y123F); Bacillus sp. (in: Bacteria) [Gaiser 2006]
- 63.06 s-1 for Barley beta-glucan (recombinant enzyme, pH 6.0, 40°C); Neocallimastix patriciarum [Hung 2012]
- 639 s-1 for lichenan (mutant Q70D, calculated as D-glucose units released from lichenan); Fibrobacter succinogenes [Tsai 2008a]
- 641 s-1 for lichenan (mutant Q70E, calculated as D-glucose units released from lichenan); Fibrobacter succinogenes [Tsai 2008a]
- 68.19 s-1 for Barley beta-glucan (recombinant enzyme, pH 6.0, 40°C); Neocallimastix patriciarum [Hung 2012]
- 699 s-1 for lichenan (mutant D206R, calculated as D-glucose units released from lichenan); Fibrobacter succinogenes [Lin 2009]
- 7 s-1 for lichenan (pH 6.6, 70°C); Thermotoga maritima [Khan 2007]
- 7.45 s-1 for Barley beta-glucan (mutant K48A, pH 6.0, 50°C); Bacillus sp. SJ-10 [Lee 2017b]
- 7.45 s-1 for Barley beta-glucan (mutant K48L, pH 6.0, 50°C); Bacillus sp. SJ-10 [Lee 2017b]
- 7.45 s-1 for Barley beta-glucan (wild-type, pH 6.0, 50°C); Bacillus sp. SJ-10 [Lee 2017b]
- 7.5 s-1 for Barley beta-glucan (mutant K48A, pH 6.0, 50°C); Bacillus sp. (in: Bacteria) [Lee 2017a]
- 7.5 s-1 for Barley beta-glucan (mutant K48L, pH 6.0, 50°C); Bacillus sp. (in: Bacteria) [Lee 2017a]
- 7.5 s-1 for Barley beta-glucan (wild-type, pH 6.0, 50°C); Bacillus sp. (in: Bacteria) [Lee 2017a]
- 708.3 s-1 for lichenan (isozyme EG1, pH 5.0, 50°C); Bacillus licheniformis [Chaari 2012]
- 710 s-1 for Barley beta-glucan (mutant enzyme C17R/Q87T/D152G/Y307H/V330A/N344D, at pH 5.0 and 60°C); Paenibacillus sp. X4 [Baek 2017]
- 756 s-1 for lichenan (mutant N139A, 45°C, pH not specified in the publication); Fibrobacter succinogenes [Chen 2010]
- 785 s-1 for lichenan (mutant E85I, calculated as D-glucose units released from lichenan); Fibrobacter succinogenes [Tsai 2008a]
- 787 s-1 for lichenan (Y24W); Bacillus sp. (in: Bacteria) [Gaiser 2006]
- 8.08 s-1 for lichenan (E63Q); Bacillus sp. (in: Bacteria) [Gaiser 2006]
- 8.4 s-1 for Barley beta-glucan; Synechocystis sp. PCC 6803 [Fukamizo 2008]
- 81.6 s-1 for Barley beta-glucan (calculated as D-glucose units released from beta-glucan); Paecilomyces sp. (in: Eurotiomycetes) [Yang 2008]
- 811 s-1 for lichenan (R65A); Bacillus sp. (in: Bacteria) [Gaiser 2006]
- 820 s-1 for lichenan (mutant N72A, calculated as D-glucose units released from lichenan); Fibrobacter succinogenes [Tsai 2008a]
- 83.89 s-1 for Barley beta-glucan (recombinant enzyme, pH 6.0, 40°C); Neocallimastix patriciarum [Hung 2012]
- 865 s-1 for lichenan (mutant F205L, calculated as D-glucose units released from lichenan); Fibrobacter succinogenes [Lin 2009]
- 883 s-1 for lichenan (mutant D202L, calculated as D-glucose units released from lichenan); Fibrobacter succinogenes [Lin 2009]
- 9.2 s-1 for Beta-D-glucan (native enzyme, pH 6.0, 50°C); Bacillus amyloliquefaciens [Sun 2011]
- 908 s-1 for lichenan (A98W); Bacillus sp. (in: Bacteria) [Gaiser 2006]
- 911 s-1 for lichenan (mutant K200M, calculated as D-glucose units released from lichenan); Fibrobacter succinogenes [Lin 2009]
- 942 s-1 for lichenan (mutant N208G, calculated as D-glucose units released from lichenan); Fibrobacter succinogenes [Lin 2009]
- 992 s-1 for lichenan (mutant E47I, 45°C, pH not specified in the publication); Fibrobacter succinogenes [Chen 2010]

kcat/KM:
- Kcat/KM value for native enzyme, substrate beta-D-glucan, is 369 mg/ml/min, for fusion protein encoding beta-1,3-1,4-glucanase both from Bacillus amyloliquefaciens and Clostridium thermocellum, substrate beta-D-glucan, is 1014 mg/ml/min; Bacillus amyloliquefaciens [Sun 2011]
- Km for carboxymethyl cellulose is 0.207 mg/ml/s and for barley beta-glucan 1.404 mg/ml/s in presence of 5 mM Mn2+; Aspergillus fumigatus [Bernardi 2018]
- kcat/KM value for native enzyme, substrate beta-D-glucan, is 51 ml/mg/min, for fusion protein encoding beta-1,3-1,4-glucanase both from Bacillus amyloliquefaciens and Clostridium thermocellum, substrate beta-D-glucan, 1014 ml/mg/min; Acetivibrio thermocellus [Sun 2011]
- kcat/KM-value for wild-type, substrate lichenan, 1358 ml/mg/s; Fibrobacter succinogenes [Chen 2010]
- 394 mM-1 s-1 for lichenan (pH 6.0, 50°C, wild-type enzyme); Bacillus subtilis [Furtado 2013]
- 462 mM-1 s-1 for azo blue barley beta-glucan (wild-type, pH 6.5, 40°C); Bacillus tequilensis [Niu 2016b]
- 462 mM-1 s-1 for azo-barley glucan (wild-type, pH 6.5, 40°C); Bacillus tequilensis [Niu 2017]
- 534 mM-1 s-1 for lichenan (pH 6.0, 50°C, mutant chimeric enzyme); Bacillus subtilis [Furtado 2013]
- 660.4 mM-1 s-1 for Barley beta-glucan (mutant P102C/N125C, at pH 6.5 and 40°C); Bacillus tequilensis [Niu 2016b]
- 665 mM-1 s-1 for azo blue barley beta-glucan (wild-type, pH 6.5, 40°C); Bacillus tequilensis [Niu 2016b]
- 665.1 mM-1 s-1 for Barley beta-glucan (wild type enzyme, at pH 6.5 and 40°C); Bacillus tequilensis [Niu 2016b]
- 672 mM-1 s-1 for azo blue barley beta-glucan (mutant N31C/T187C/P102C/N125C, pH 6.5, 40°C); Bacillus tequilensis [Niu 2016b]
- 672.6 mM-1 s-1 for Barley beta-glucan (mutant N31C/T187C/P102C/N125C, at pH 6.5 and 40°C); Bacillus tequilensis [Niu 2016b]
- 677.3 mM-1 s-1 for Barley beta-glucan (mutant N31C/T187C, at pH 6.5 and 40°C); Bacillus tequilensis [Niu 2016b]
- 691 mM-1 s-1 for azo blue barley beta-glucan (mutant E46P/S43E/H205P/S40E, pH 6.5, 40°C); Bacillus tequilensis [Niu 2016b]
- 691 mM-1 s-1 for azo-barley glucan (mutant K20S/N31C/S40E/S43E/E46P/P102C/K117S/N125C/K165S/T187C/H205P, pH 6.5, 40°C); Bacillus tequilensis [Niu 2017]
- for Barley beta-glucan (kcat/Km value 2583 ml/mg/s, pH 6.0, 55°C); Bacillus pumilus [Elgharbi 2017]
- for Barley beta-glucan (kcat/Km value of wild-type 3.6 ml/mg/s, of mutant K48A 4.7 ml/mg/s, of mutant K48L 5.2 ml/mg/s, respectively, pH 6.0, 50°C); Bacillus sp. SJ-10 [Lee 2017b]
- for lichenan (kcat/Km value 1436 ml/mg/s, pH 6.0, 55°C); Bacillus pumilus [Elgharbi 2017]

Specific activity:
- 1.5 U/ml, pH and temperature not specified in the publication, substrate barley beta-glucan; Rasamsonia emersonii [Chaari 2019]
- 100.3 U/ml, substrate barley beta-glucan, pH 5.0, 60°C; Malbranchea cinnamomea [Chaari 2019]
- 135.6 U/ml, substrate barley beta-glucan, pH 7.0, 70°C; Paecilomyces sp. 'thermophila' [Chaari 2019]
- 2.2 U/ml, pH 5.0, 60°C, substrate barley beta-glucan; Aspergillus niger [Chaari 2019]
- 20.3 U/ml, pH 4.8, 80°C, substrate barley beta-glucan; Rasamsonia emersonii [Chaari 2019]
- 20025 U/gds, pH 5.5, 60°C; Rhizomucor miehei [Chaari 2019]
- 45.0 U/ml, pH 3.0, 50-60°C, substrate lichenan; Penicillium sp. 'occitanis' [Chaari 2019]
- 4504 U/gds; Aspergillus terreus [Chaari 2019]
- 6230 U/ml, pH and temperature not specified in the publication; Rhizomucor miehei [Chaari 2019]
- 8.5 U/ml, pH 4.0-5.0, 50-60°C, substrate barley beta-glucan; Rhizopus microsporus var. microsporus [Chaari 2019]
- 9023.62 U/gds, pH and temperature not specified in the publication; Trichoderma reesei [Chaari 2019]
- 0.197 µmol/min/mg (concentrated crude extract, at 50°C, pH 5); Rhizopus microsporus [Celestino 2006]
- 1.01 µmol/min/mg (recombinant enzyme at 37°C); Fibrobacter succinogenes [Liu 2007]
- 1.57 µmol/min/mg (pH 6.0, 40°C, mutant D58E); Fibrobacter succinogenes [Chen 2001]
- 10.4 µmol/min/mg (hybrid enzyme H2 which consists of the 105 amino-terminal residues from the Bacillus macerans enzyme and the carboxyl-terminal 107 amino acids from Bacillus amyloliquefaciens); Bacillus amyloliquefaciens, Paenibacillus macerans [Borriss 1989]
- 10800 µmol/min/mg (expressed in Pichia pastoris X-33, sodium citrate buffer, pH 6.0, 50°C, 10 min); Fibrobacter succinogenes [Wen 2005]
- 1089 µmol/min/mg (mutant N72Q); Fibrobacter succinogenes [Tsai 2008a]
- 11.6 µmol/min/mg (mutant E11L, 45°C, pH 5.0); Fibrobacter succinogenes [Chen 2010]
- 1106 µmol/min/mg (native enzyme, substrate beta-D-glucan, pH 6.0, 50°C); Bacillus amyloliquefaciens [Sun 2011]
- 1114 µmol/min/mg (mutant D206R); Fibrobacter succinogenes [Lin 2009]
- 11940 µmol/min/mg (substrate barley beta-glucan, pH 7.0, 70°C); Paecilomyces sp. 'thermophila' [Hua 2010]
- 12.6 µmol/min/mg (after 55.53fold purification, at 50°C, pH 5); Rhizopus microsporus [Celestino 2006]
- 12502 µmol/min/mg (purified native enzyme, pH 6.0, 65°C, substrate oat beta-glucan); Thermoascus aurantiacus [Yan 2018]
- 1280 µmol/min/mg (recombinant enzyme, using barley beta-glucan as a substrate, at 50°C and pH 6.0); Bacillus licheniformis [Teng 2007]
- 1282 µmol/min/mg (mutant C17R/Q87T/D152G/Y307H/V330A/N344D, pH 5.0, 40°C); Paenibacillus sp. X4 [Baek 2017]
- 1304.5 µmol/min/mg (substrate: lichenan, pH 6.5, 50°C); Paenibacillus polymyxa [Yuan 2020]
- 1329 µmol/min/mg; Bacillus sp. (in: Bacteria) [Borriss 1981a]
- 1330 µmol/min/mg; Bacillus amyloliquefaciens [Borriss 1989]
- 1335 µmol/min/mg (recombinant enzyme, using lichenan as a substrate, at 50°C and pH 6.0); Bacillus licheniformis [Teng 2007]
- 13527 µmol/min/mg (purified native enzyme, pH 6.0, 65°C, substrate barley beta-glucan); Thermoascus aurantiacus [Yan 2018]
- 1372 µmol/min/mg; Fibrobacter succinogenes [Erfle 1988]
- 1377 µmol/min/mg (mutant F205L); Fibrobacter succinogenes [Lin 2009]
- 1381 µmol/min/mg (mutant Q70D); Fibrobacter succinogenes [Tsai 2008a]
- 1385 µmol/min/mg (mutant Q70E); Fibrobacter succinogenes [Tsai 2008a]
- 1388 µmol/min/mg (pH 6.0, 40°C, wild type); Fibrobacter succinogenes [Chen 2001]
- 14.5 µmol/min/mg (37°C, pH 5.0); Hordeum vulgare [Stewart 2001]
- 1406 µmol/min/mg (mutant D202L); Fibrobacter succinogenes [Lin 2009]
- 1452 µmol/min/mg (mutant K200M); Fibrobacter succinogenes [Lin 2009]
- 15-19 µmol/min/mg (pH 6.0, mutant W105H); Fibrobacter succinogenes [Cheng 2002]
- 15-25 µmol/min/mg (mutant N139A, 45°C, pH not specified in the publication); Fibrobacter succinogenes [Chen 2010]
- 15.6 µmol/min/mg (isozyme EG1, pH 5.0, 50°C, substrate lichenan); Bacillus licheniformis [Chaari 2012]
- 15.9 µmol/min/mg (azo blue barley beta-glucan, pH 6.0, 50°C); Bacillus velezensis [Niu 2016a]
- 1501 µmol/min/mg (mutant N208G); Fibrobacter succinogenes [Lin 2009]
- 1572 µmol/min/mg (pH 6.0, mutant W165H); Fibrobacter succinogenes [Cheng 2002]
- 1605.1 µmol/min/mg (substrate: barley beta-glucan, pH 6.5, 50°C); Paenibacillus polymyxa [Yuan 2020]
- 161 µmol/min/mg (substrate barley beta-glucan, pH 6.0, 55°C); Bacillus pumilus [Elgharbi 2017]
- 1621 µmol/min/mg (pH 6.0, mutant W105F); Fibrobacter succinogenes [Cheng 2002]
- 1652 µmol/min/mg (mutant R209M); Fibrobacter succinogenes [Lin 2009]
- 1699 µmol/min/mg (mutant E85I); Fibrobacter succinogenes [Tsai 2008a]
- 1746 µmol/min/mg (fusion protein encoding beta-1,3-1,4-glucanase both from Bacillus amyloliquefaciens and Clostridium thermocellum, substrate lichenan, pH 6.0, 70°C); Bacillus amyloliquefaciens, Acetivibrio thermocellus [Sun 2011]
- 1755 µmol/min/mg (pH 6.0, mutant W198F); Fibrobacter succinogenes [Cheng 2002]
- 1774 µmol/min/mg (mutant N72A); Fibrobacter succinogenes [Tsai 2008a]
- 1791 µmol/min/mg (pH 6.0, mutant W165F); Fibrobacter succinogenes [Cheng 2002]
- 18.89 µmol/min/mg (enzyme from culture filtrate, using xylan as a substrate, at 50°C, pH 7.0); Thermomonospora sp. [Anish 2007]
- 1817 µmol/min/mg (mutant K200F); Fibrobacter succinogenes [Lin 2009]
- 1906 µmol/min/mg (recombinant enzyme, using lichenan as a substrate); Bacillus licheniformis [Teng 2006]
- 192 µmol/min/mg (native enzyme, substrate lichenan, pH 6.0, 70°C); Acetivibrio thermocellus [Sun 2011]
- 1986 µmol/min/mg (mutant E47I, 45°C, pH not specified in the publication); Fibrobacter succinogenes [Chen 2010]
- 2.22 µmol/min/mg (substrate barley beta-D-glucan, pH 5.5, 50°C); Paenibacillus sp. [Na 2015]
- 2.43 µmol/min/mg (pH 6.0, 40°C, mutant D58N); Fibrobacter succinogenes [Chen 2001]
- 2.57 µmol/min/mg (pH 6.0, 40°C, mutant E60D); Fibrobacter succinogenes [Chen 2001]
- 2.7 µmol/min/mg (purified recombinant linear enzyme and wild-type enzyme, substrate barley-beta-glucan, pH and temperature not specified in the publication); Bacillus licheniformis [van Lieshout 2012]
- 2034 µmol/min/mg (mutant T204F); Fibrobacter succinogenes [Lin 2009]
- 2065 µmol/min/mg (pH 6.0, wild type); Fibrobacter succinogenes [Cheng 2002]
- 2065 µmol/min/mg (wild type, sodium citrate buffer, pH 6.0, 50°C, 10 min); Fibrobacter succinogenes [Wen 2005]
- 2065 µmol/min/mg (wild-type); Fibrobacter succinogenes [Lin 2009]
- 2155 µmol/min/mg (mutant G201S); Fibrobacter succinogenes [Lin 2009]
- 23 µmol/min/mg (purified enzyme without addition of agents and metal ions, with lichenan as the substrate, pH 10.0, 55°C); Malbranchea cinnamomea [Yang 2014]
- 234 µmol/min/mg (mutant enzyme D317A, at 50°C); Paenibacillus polymyxa [Cho 2006]
- 236 µmol/min/mg (mutant Q70I); Fibrobacter succinogenes [Tsai 2008a]
- 2373 µmol/min/mg (purified native enzyme, pH 6.0, 65°C); Bacillus altitudinis [Mao 2013]
- 24 µmol/min/mg (purified recombinant His-tagged enzyme, substrate barley beta-glucan, pH 6.0, 30°C); uncultured bacterium [Schroeder 2018]
- 24.83 µmol/min/mg (substrate lichenan, pH 6.0, 50°C); uncultured microorganism [Kim 2014]
- 240 µmol/min/mg (mutant enzyme D220A, at 50°C); Paenibacillus polymyxa [Cho 2006]
- 241 µmol/min/mg (mutant enzyme E323A, at 50°C); Paenibacillus polymyxa [Cho 2006]
- 2434 µmol/min/mg (fusion protein encoding beta-1,3-1,4-glucanase both from Bacillus amyloliquefaciens and Clostridium thermocellum, substrate beta-D-glucan, pH 6.0, 70°C); Bacillus amyloliquefaciens, Acetivibrio thermocellus [Sun 2011]
- 245 µmol/min/mg (mutant enzyme E242A, at 50°C); Paenibacillus polymyxa [Cho 2006]
- 2479 µmol/min/mg (recombinant enzyme after 8.74fold purification, using barley beta-glucan as a substrate); Bacillus licheniformis [Teng 2006]
- 2490 µmol/min/mg (wild-type, pH 6.5, 40°C); Bacillus tequilensis [Niu 2017, Niu 2016b]
- 25 µmol/min/mg (enzyme from culture filtrate, using lichenan as a substrate, at 50°C, pH 7.0); Thermomonospora sp. [Anish 2007]
- 258 µmol/min/mg (mutant enzyme D106A, at 50°C); Paenibacillus polymyxa [Cho 2006]
- 26.1 µmol/min/mg (substrate: laminarin, pH 6.5, 50°C); Paenibacillus polymyxa [Yuan 2020]
- 262 µmol/min/mg (mutant F40I, 45°C, pH not specified in the publication); Fibrobacter succinogenes [Chen 2010]
- 26530 µmol/min/mg (purified recombinant enzyme, pH 6.0, 40°C, substrate barley beta-glucan); Neocallimastix patriciarum [Hung 2012]
- 266 µmol/min/mg (mutant enzyme D258A, at 50°C); Paenibacillus polymyxa [Cho 2006]
- 271 µmol/min/mg (mutant enzyme E262A, at 50°C); Paenibacillus polymyxa [Cho 2006]
- 2717 µmol/min/mg (recombinant wild-type enzyme, pH 6.5, 40°C, substrate AZO blue beta-glucan); Bacillus amyloliquefaciens [Niu 2014]
- 273 µmol/min/mg (mutant enzyme D100A, at 50°C); Paenibacillus polymyxa [Cho 2006]
- 274 µmol/min/mg (mutant enzyme D195A, at 50°C); Paenibacillus polymyxa [Cho 2006]
- 2740 µmol/min/mg (substrate lichenan, pH 5.0, 60°C); Bispora sp. [Luo 2010]
- 275 µmol/min/mg (native enzyme, substrate beta-D-glucan, pH 6.0, 70°C); Acetivibrio thermocellus [Sun 2011]
- 283.8 µmol/min/mg (recombinant enzyme from crude extract, using barley beta-glucan as a substrate); Bacillus licheniformis [Teng 2006]
- 28820-33480 µmol/min/mg (purified native enzyme, substrate barley beta-glucan, pH 5.5, 60°C); Rhizomucor miehei [Tang 2012]
- 29 µmol/min/mg (pH 6.0, mutant W54F); Fibrobacter succinogenes [Cheng 2002]
- 29 µmol/min/mg (purified native enzyme, substrate is Hordeum vulgare beta-1,3-1,4-glucan); Laetiporus sulphureus [Hong 2009]
- 2941 µmol/min/mg (pH 6.0, mutant W186F); Fibrobacter succinogenes [Cheng 2002]
- 296 µmol/min/mg (mutant enzyme D196A, at 50°C); Paenibacillus polymyxa [Cho 2006]
- 2962 µmol/min/mg (mutant D206N); Fibrobacter succinogenes [Lin 2009]
- 3076 µmol/min/mg (mutant E85D); Fibrobacter succinogenes [Tsai 2008a]
- 308 µmol/min/mg (mutant R137Q, 40°C, pH not specified in the publication); Fibrobacter succinogenes [Chen 2010]
- 3104 µmol/min/mg (mutant Q70R); Fibrobacter succinogenes [Tsai 2008a]
- 3115 µmol/min/mg (mutant G207N); Fibrobacter succinogenes [Lin 2009]
- 32100 µmol/min/mg (purified recombinant enzyme, pH 6.0, 40°C, substrate barley beta-glucan); Neocallimastix patriciarum [Hung 2012]
- 3282 µmol/min/mg (mutant D206M); Fibrobacter succinogenes [Lin 2009]
- 3370 µmol/min/mg (recombinant optimally-modified enzyme, pH 6.5, 40°C, substrate AZO blue beta-glucan); Bacillus amyloliquefaciens [Niu 2014]
- 3581 µmol/min/mg (mutant K64A, 50°C, pH not specified in the publication); Fibrobacter succinogenes [Chen 2010]
- 3659 µmol/min/mg; Orpinomyces sp. [Chen 1997]
- 3671 µmol/min/mg (mutant K64M, 50°C, pH not specified in the publication); Fibrobacter succinogenes [Chen 2010]
- 37 µmol/min/mg (pH 6.0, mutant W54Y); Fibrobacter succinogenes [Cheng 2002]
- 3722 µmol/min/mg; Bacillus amyloliquefaciens, Paenibacillus macerans [Olsen 1991]
- 3722 µmol/min/mg (hybrid beta-glucanase enzyme H1 which contains the 107 amino-terminal residues of mature Bacillus amyloliquefaciens beta-glucanase and the 107 carboxyl-terminal amino acid residues of Bacillus beta-glucanase); Bacillus amyloliquefaciens, Paenibacillus macerans [Borriss 1989]
- 387 µmol/min/mg; Oryza sativa [Akiyama 1998]
- 3936 µmol/min/mg (wild-type, pH 6.5, 40°C); Bacillus tequilensis [Niu 2016b]
- 39520 µmol/min/mg (purified recombinant enzyme, pH 6.0, 40°C, substrate barley beta-glucan); Neocallimastix patriciarum [Hung 2012]
- 40-45 µmol/min/mg (mutant N31C/T187C/P102C/N125C, pH 6.5, 40°C); Bacillus tequilensis [Niu 2016b]
- 4040 µmol/min/mg (substrtae beta-D-glucan, pH 5.0, 60°C); Bispora sp. [Luo 2010]
- 4081 µmol/min/mg (mutant D202N); Fibrobacter succinogenes [Lin 2009]
- 4094 µmol/min/mg (mutant E46P/S43E/H205P/S40E, pH 6.5, 40°C); Bacillus tequilensis [Niu 2016b]
- 41.66 µmol/min/mg (purified native enzyme, pH 5.5, 50°C, substrate lichenan); Penicillium sp. 'occitanis' [Chaari 2014]
- 41210 µmol/min/mg (purified recombinant enzyme, pH 6.0, 40°C, substrate barley beta-glucan); Neocallimastix patriciarum [Hung 2012]
- 419 µmol/min/mg (pH 6.0, mutant W141F); Fibrobacter succinogenes [Cheng 2002]
- 4274 µmol/min/mg (mutant K20S/N31C/CS40E/S43E/E46P/P102C/K117S/N125C/K165S/T187C/H205P, pH 6.5, 40°C); Bacillus tequilensis [Niu 2017]
- 43-46 µmol/min/mg (mutant N44L, 55°C, pH not specified in the publication); Fibrobacter succinogenes [Chen 2010]
- 43.2 µmol/min/mg (purified enzyme without addition of agents and metal ions, with oat beta-D-glucan as the substrate, pH 10.0, 55°C); Malbranchea cinnamomea [Yang 2014]
- 431.8 µmol/min/mg (substrate barley beta-glucan, pH 6.0, 55°C); Paenibacillus barengoltzii [Zhang 2017]
- 480 µmol/min/mg (pH 6.0, mutant W148F); Fibrobacter succinogenes [Cheng 2002]
- 5.75 µmol/min/mg (pH 6.0, 40°C, mutant E56D); Fibrobacter succinogenes [Chen 2001]
- 50.9 µmol/min/mg (crude culture supernatant); Paecilomyces sp. (in: Eurotiomycetes) [Yang 2008]
- 502 µmol/min/mg (pH 6.0, 40°C, mutant G63A); Fibrobacter succinogenes [Chen 2001]
- 5030 µmol/min/mg; Paenibacillus macerans [Borriss 1989]
- 52.7 µmol/min/mg (purified enzyme without addition of agents and metal ions, with barley beta-D-glucan as the substrate, pH 10.0, 55°C); Malbranchea cinnamomea [Yang 2014]
- 527 µmol/min/mg (mutant Q70A); Fibrobacter succinogenes [Tsai 2008a]
- 5393 µmol/min/mg (purified recombinant enzyme, pH 6.0, 65°C); Bacillus altitudinis [Mao 2013]
- 54.3 µmol/min/mg (carboxymethylcellulose as substrate, pH 5.0, 50°C); uncultured microorganism [Chang 2011]
- 545 µmol/min/mg (pH 6.0, 40°C, mutant M39F); Fibrobacter succinogenes [Chen 2001]
- 555.1 µmol/min/mg (purified enzyme); Bacillus subtilis [Apiraksakorn 2008]
- 5694 µmol/min/mg (wild-type, expressed in Escherichia coli, pH 5.0, 50°C); Fibrobacter succinogenes [Huang 2012]
- 5758 µmol/min/mg (mutant Q81N); Fibrobacter succinogenes [Tsai 2008a]
- 58.6 µmol/min/mg (hydroxyethylcellulose as substrate, pH 5.0, 50°C); uncultured microorganism [Chang 2011]
- 598.6 µmol/min/mg (after 31.6fold purification, using xylan as a substrate, at 50°C, pH 7.0); Thermomonospora sp. [Anish 2007]
- 60-61 µmol/min/mg (mutant N44Q, 55°C, pH not specified in the publication); Fibrobacter succinogenes [Chen 2010]
- 607 µmol/min/mg (wild-type, pH 5.0, 40°C); Paenibacillus sp. X4 [Baek 2017]
- 6242 µmol/min/mg (122.5fold purified enzyme); Paecilomyces sp. (in: Eurotiomycetes) [Yang 2008]
- 626 µmol/min/mg (substrate lichenan, pH 6.0-7.0, 45°C, mutant TFsW203F); Fibrobacter succinogenes [Liu 2012]
- 644 µmol/min/mg (mutant Y42L, 45°C, pH not specified in the publication); Fibrobacter succinogenes [Chen 2010]
- 6520 µmol/min/mg (mutant V18Y, expressed in Escherichia coli, pH 5.0, 50°C); Fibrobacter succinogenes [Huang 2012]
- 688.2 µmol/min/mg (substrate: curdlan, pH 6.5, 50°C); Paenibacillus polymyxa [Yuan 2020]
- 69 µmol/min/mg (pH 6.0, mutant W141H); Fibrobacter succinogenes [Cheng 2002]
- 699 µmol/min/mg (mutant R137M, 40°C, pH not specified in the publication); Fibrobacter succinogenes [Chen 2010]
- 70 µmol/min/mg (mutant W203R); Fibrobacter succinogenes [Lin 2009]
- 70 µmol/min/mg (pH 6.0, mutant W203R); Fibrobacter succinogenes [Cheng 2002]
- 70.4 µmol/min/mg (substrate lichenan, pH 6.0, 55°C); Bacillus pumilus [Elgharbi 2017]
- 7055 µmol/min/mg (purified recombinant His-tagged enzyme, substrate barley beta-glucan, pH 6.2, 55°C); Paenibacillus sp. [Cheng 2014b]
- 724 µmol/min/mg (mutant N197D/M322V, pH 5.0, 40°C); Paenibacillus sp. X4 [Baek 2017]
- 748 µmol/min/mg (mutant enzyme D314A, at 50°C); Paenibacillus polymyxa [Cho 2006]
- 7500 µmol/min/mg (purified recombinant enzyme, substrate barley beta-glucan, pH 6.0, 40°C); Bacillus tequilensis [Wang 2014]
- 754 µmol/min/mg (wild type enzyme, at 50°C); Paenibacillus polymyxa [Cho 2006]
- 767 µmol/min/mg (isozyme EG2, pH 5.0, 50°C, substrate lichenan); Bacillus licheniformis [Chaari 2012]
- 77.7 µmol/min/mg (purified enzyme with addition of Co2+, with barley beta-D-glucan as the substrate, pH 10.0, 55°C); Malbranchea cinnamomea [Yang 2014]
- 7833 µmol/min/mg (wild-type, 50°C, pH 5.0); Fibrobacter succinogenes [Chen 2010]
- 7873 µmol/min/mg (mutant Q81I); Fibrobacter succinogenes [Tsai 2008a]
- 792.2 µmol/min/mg (after 31.6fold purification, using lichenan as a substrate, at 50°C, pH 7.0); Thermomonospora sp. [Anish 2007]
- 7980 µmol/min/mg (expressed in Escherichia coli, sodium citrate buffer, pH 6.0, 50°C, 10 min); Fibrobacter succinogenes [Wen 2005]
- 80.5 µmol/min/mg (substrate: carboxymethyl, pH 6.5, 50°C); Paenibacillus polymyxa [Yuan 2020]
- 802 µmol/min/mg (mutant Q70N); Fibrobacter succinogenes [Tsai 2008a]
- 803 µmol/min/mg (mutant L62G, 45°C, pH not specified in the publication); Fibrobacter succinogenes [Chen 2010]
- 82.3 µmol/min/mg (wild-type, pH 6.0, 50°C); Bacillus sp. (in: Bacteria) [Lee 2017a]
- 82.45 µmol/min/mg; Bacillus subtilis [Apiraksakorn 2008]
- 8208 µmol/min/mg (substrate lichenan, pH 7.0, 70°C); Paecilomyces sp. 'thermophila' [Hua 2010]
- 8231 µmol/min/mg (pH 6.5, 60°C); Bacillus licheniformis [Gao 2016]

Enzyme: EC 3.2.1.73: licheninase.

References:
[Erfle 1988] Erfle, J.D.; Teather, R.M.; Wood, P.J.; Irvin, J.E. Purification and properties of a 1,3-1,4-beta-D-glucanase (lichenase, 1,3-1,4-beta-D-glucan 4-glucanohydrolase, EC 3.2.1.73) from Bacteroides succinogenes cloned in Escherichia coli (1988), Biochem. J., 255, 833-841.
[Borriss 1981a] Borriss, R. Purification and characterization of an extracellular beta-glucanase from Bacillus IMET B 376 (1981), Z. Allg. Mikrobiol., 21, 7-17.
[Borriss 1989] Borriss, R.; Olsen, O.; Thomsen, K.K.; von Wettstein, D. Hybrid Bacillus endo-(1-3,1-4)-beta-glucanases: construction of recombinant genes and molecular properties of the gene products (1989), Carlsberg Res. Commun., 54, 41-54.
[Chen 1997] Chen, H.; Li, X.L.; Ljungdahl, L.G. Sequencing of a 1,3-1,4-beta-D-glucanase (lichenase) from the anaerobic fungus Orpinomyces strain PC-2: properties of the enzyme expressed in Escherichia coli and evidence that the gene has a bacterial origin (1997), J. Bacteriol., 179, 6028-6034.
[Akiyama 1998] Akiyama, T.; Kaku, H.; Shibuya, N. Purification, characterization and NH2-terminal sequencing of an endo-(1->3,1->4)-beta-glucanase from rice (Oryza sativa L.) bran (1998), Plant Sci., 134, 3-10.
[Olsen 1991] Olsen, O.; Borrisss, R.; Simon, O.; Thomsen, K.K. Hybrid Bacillus (1-3,1-4)-beta-glucanases: engineering thermostable enzymes by construction of hybrid genes (1991), Mol. Gen. Genet., 225, 177-185.
[Cheng 2002] Cheng, H.L.; Tsai, L.C.; Lin, S.S.; Yuan, H.S.; Yang, N.S.; Lee, S.H.; Shyur, L.F. Mutagenesis of Trp(54) and Trp(203) residues on Fibrobacter succinogenes 1,3-1,4-beta-D-glucanase significantly affects catalytic activities of the enzyme (2002), Biochemistry, 41, 8759-8766.
[Chen 2001] Chen, J.L.; Tsai, L.C.; Wen, T.N.; Tang, J.B.; Yuan, H.S.; Shyur, L.F. Directed mutagenesis of specific active site residues on Fibrobacter succinogenes 1,3-1,4-beta-D-glucanase significantly affects catalysis and enzyme structural stability (2001), J. Biol. Chem., 276, 17895-17901.
[Stewart 2001] Stewart, R.J.; Varghese, J.N.; Garrett, T.P.J.; Hoj, P.B.; Fincher, G.B. Mutant barley (1-3,1-4)-beta-glucan endohydrolases with enhanced thermostability (2001), Protein Eng., 14, 245-253.
[Gaiser 2006] Gaiser, O.J.; Piotukh, K.; Ponnuswamy, M.N.; Planas, A.; Borriss, R.; Heinemann, U. Structural basis for the substrate specificity of a Bacillus 1,3-1,4-beta-glucanase (2006), J. Mol. Biol., 357, 1211-1225.
[Wen 2005] Wen, T.N.; Chen, J.L.; Lee, S.H.; Yang, N.S.; Shyur, L.F. A truncated Fibrobacter succinogenes 1,3-1,4-beta-D-glucanase with improved enzymatic activity and thermotolerance (2005), Biochemistry, 44, 9197-9205.
[Teng 2006] Teng, D.; Wang, J.H.; Fan, Y.; Yang, Y.L.; Tian, Z.G.; Luo, J.; Yang, G.P.; Zhang, F. Cloning of beta-1,3-1,4-glucanase gene from Bacillus licheniformis EGW039 (CGMCC 0635) and its expression in Escherichia coli BL21 (DE3) (2006), Appl. Microbiol. Biotechnol., 72, 705-712.
[Cho 2006] Cho, K.M.; Hong, S.Y.; Lee, S.M.; Kim, Y.H.; Kahng, G.G.; Kim, H.; Yun, H.D. A cel44C-man26A gene of endophytic Paenibacillus polymyxa GS01 has multi-glycosyl hydrolases in two catalytic domains (2006), Appl. Microbiol. Biotechnol., 73, 618-630.
[Teng 2007] Teng, D.; Fan, Y.; Yang, Y.L.; Tian, Z.G.; Luo, J.; Wang, J.H. Codon optimization of Bacillus licheniformis beta-1,3-1,4-glucanase gene and its expression in Pichia pastoris (2007), Appl. Microbiol. Biotechnol., 74, 1074-1083.
[Liu 2007] Liu, J.R.; Yu, B.; Zhao, X.; Cheng, K.J. Coexpression of rumen microbial beta-glucanase and xylanase genes in Lactobacillus reuteri (2007), Appl. Microbiol. Biotechnol., 77, 117-124.
[Anish 2007] Anish, R.; Rao, M. Biochemical characterization of a novel beta-1-3, 1-4 glucan 4-glucanohydrolase from Thermomonospora sp. having a single active site for lichenan and xylan (2007), Biochimie, 89, 1489-1497.
[Celestino 2006] Celestino, K.R.; Cunha, R.B.; Felix, C.R. Characterization of a beta-glucanase produced by Rhizopus microsporus var. microsporus, and its potential for application in the brewing industry (2006), BMC Biochem., 7, 23.
[Tsai 2008a] Tsai, L.C.; Huang, H.C.; Hsiao, C.H.; Chiang, Y.N.; Shyur, L.F.; Lin, Y.S.; Lee, S.H. Mutational and structural studies of the active-site residues in truncated Fibrobacter succinogenes1,3-1,4-beta-D-glucanase (2008), Acta Crystallogr. Sect. D, 64, 1259-1266.
[Apiraksakorn 2008] Apiraksakorn, J.; Nitisinprasert, S.; Levin, R.E. Grass degrading beta-1,3-1,4-D-glucanases from Bacillus subtilis GN156: purification and characterization of glucanase J1 and pJ2 possessing extremely acidic pI (2008), Appl. Biochem. Biotechnol., 149, 53-66.
[Fukamizo 2008] Fukamizo, T.; Hayashi, K.; Tamoi, M.; Fujimura, Y.; Kurotaki, H.; Kulminskaya, A.; Kitaoka, M. Enzymatic hydrolysis of 1,3-1,4-beta-glucosyl oligosaccharides by 1,3-1,4-beta-glucanase from Synechocystis PCC6803: a comparison with assays using polymer and chromophoric oligosaccharide substrates (2008), Arch. Biochem. Biophys., 478, 187-194.
[Lin 2009] Lin, Y.S.; Tsai, L.C.; Lee, S.H.; Yuan, H.S.; Shyur, L.F. Structural and catalytic roles of residues located in beta13 strand and the following beta - turn loop in Fibrobacter succinogenes 1,3-1,4-beta-D-glucanase (2009), Biochim. Biophys. Acta, 1790, 231-239.
[Yang 2008] Yang, S.; Qiaojuan, Y.; Jiang, Z.; Fan, G.; Wang, L. Biochemical characterization of a novel thermostable beta-1,3-1,4-glucanase (lichenase) from Paecilomyces thermophila (2008), J. Agric. Food Chem., 56, 5345-5351.
[Luo 2010] Luo, H.; Yang, J.; Yang, P.; Li, J.; Huang, H.; Shi, P.; Bai, Y.; Wang, Y.; Fan, Y.; Yao, B. Gene cloning and expression of a new acidic family 7 endo-beta-1,3-1,4-glucanase from the acidophilic fungus Bispora sp. MEY-1 (2010), Appl. Microbiol. Biotechnol., 85, 1015-1023.
[Hong 2009] Hong, M.R.; Kim, Y.S.; Joo, A.R.; Lee, J.K.; Kim, Y.S.; Oh, D.K. Purification and characterization of a thermostable beta-1,3-1,4-glucanase from Laetiporus sulphureus var. miniatus (2009), J. Microbiol. Biotechnol., 19, 818-822.
[Hua 2010] Hua, C.; Yan, Q.; Jiang, Z.; Li, Y.; Katrolia, P. High-level expression of a specific beta-1,3-1,4-glucanase from the thermophilic fungus Paecilomyces thermophila in Pichia pastoris (2010), Appl. Microbiol. Biotechnol., 88, 509-518.
[Huang 2012] Huang, J.W.; Cheng, Y.S.; Ko, T.P.; Lin, C.Y.; Lai, H.L.; Chen, C.C.; Ma, Y.; Zheng, Y.; Huang, C.H.; Zou, P.; Liu, J.R.; Guo, R.T. Rational design to improve thermostability and specific activity of the truncated Fibrobacter succinogenes 1,3-1,4-beta-D-glucanase (2012), Appl. Microbiol. Biotechnol., 94, 111-121.
[Sun 2011] Sun, J.; Wang, H.; Lv, W.; Ma, C.; Lou, Z.; Dai, Y. Construction and characterization of a fusion beta-1,3-1,4-glucanase to improve hydrolytic activity and thermostability (2011), Biotechnol. Lett., 33, 2193-2199.
[Chen 2010] Chen, J.; Tsai, L.; Huang, H.; Shyur, L. Structural and catalytic roles of amino acid residues located at substrate-binding pocket in Fibrobacter succinogenes 1,3-1,4-beta-D-glucanase (2010), Proteins Struct. Funct. Bioinform., 78, 2820-2830.
[Chang 2011] Chang, L.; Ding, M.; Bao, L.; Chen, Y.; Zhou, J.; Lu, H. Characterization of a bifunctional xylanase/endoglucanase from yak rumen microorganisms (2011), Appl. Microbiol. Biotechnol., 90, 1933-1942.
[van Lieshout 2012] van Lieshout, J.F.; Perez Gutierrez, O.N.; Vroom, W.; Planas, A.; de Vos, W.M.; van der Oost, J.; Koutsopoulos, S. Thermal stabilization of an endoglucanase by cyclization (2012), Appl. Biochem. Biotechnol., 167, 2039-2053.
[Mao 2013] Mao, S.; Lu, Z.; Zhang, C.; Lu, F.; Bie, X. Purification, characterization, and heterologous expression of a thermostable beta-1,3-1,4-glucanase from Bacillus altitudinis YC-9 (2013), Appl. Biochem. Biotechnol., 169, 960-975.
[Wang 2014] Wang, J.; Niu, C.; Liu, X.; Chen, X.; Li, Q. Characterization of a new 1,3-1,4-beta-glucanase gene from Bacillus tequilensis CGX5-1 (2014), Appl. Biochem. Biotechnol., 173, 826-837.
[Hung 2012] Hung, Y.L.; Chen, H.J.; Liu, J.C.; Chen, Y.C. Catalytic efficiency diversification of duplicate beta-1,3-1,4-glucanases from Neocallimastix patriciarum J11 (2012), Appl. Environ. Microbiol., 78, 4294-4300.
[Niu 2014] Niu, C.; Zhu, L.; Wang, J.; Li, Q. Simultaneous enhanced catalytic activity and thermostability of a 1,3-1,4-beta-glucanase from Bacillus amyloliqueformis by chemical modification of lysine residues (2014), Biotechnol. Lett., 36, 2453-2460.
[Cheng 2014b] Cheng, R.; Xu, L.; Wang, S.; Wang, Y.; Zhang, J. Recombinant expression and characterization of an acid-, alkali- and salt-tolerant beta-1,3-1,4-glucanase from Paenibacillus sp. S09 (2014), Biotechnol. Lett., 36, 797-803.
[Na 2015] Na, H.B.; Jung, W.K.; Jeong, Y.S.; Kim, H.J.; Kim, S.K.; Kim, J.; Yun, H.D.; Lee, J.K.; Kim, H. Characterization of a GH family 8 beta-1,3-1,4-glucanase with distinctive broad substrate specificity from Paenibacillus sp. X4 (2015), Biotechnol. Lett., 37, 643-655.
[Tang 2012] Tang, Y.; Yang, S.; Yan, Q.; Zhou, P.; Cui, J.; Jiang, Z. Purification and characterization of a novel beta-1,3-1,4-glucanase (lichenase) from thermophilic Rhizomucor miehei with high specific activity and its gene sequence (2012), J. Agric. Food Chem., 60, 2354-2361.
[Yang 2014] Yang, S.; Xiong, H.; Yan, Q.; Yang, H.; Jiang, Z. Purification and characterization of a novel alkaline beta-1,3-1,4-glucanase (lichenase) from thermophilic fungus Malbranchea cinnamomea (2014), J. Ind. Microbiol. Biotechnol., 41, 1487-1495.
[Kim 2014] Kim, S.Y.; Oh, D.B.; Kwon, O. Characterization of a lichenase isolated from soil metagenome (2014), J. Microbiol. Biotechnol., 24, 1699-1706.
[Chaari 2012] Chaari, F.; Bhiri, F.; Blibech, M.; Maktouf, S.; Ellouz-Chaabouni, S.; Ellouz-Ghorbel, R. Potential application of two thermostable lichenases from a newly isolated Bacillus licheniformis UEB CF: purification and characterization (2012), Process Biochem., 47, 509-516.
[Chaari 2014] Chaari, F.; Belghith-Fendri, L.; Blibech, M.; Driss, D.; Ellouzi, S.; Sameh, M.; Ellouz-Chaabouni, S. Biochemical characterization of a lichenase from Penicillium occitanis Pol6 and its potential application in the brewing industry (2014), Process Biochem., 49, 1040-1046.
[Liu 2012] Liu, W.; Lin, Y.; Jeng, W.; Chen, J.; Wang, A.; Shyur, L. Engineering of dual-functional hybrid glucanases (2012), Protein Eng. Des. Sel., 25, 771-780.
[Furtado 2013] Furtado, G.; Ribeiro, L.; Lourenzoni, M.; Ward, R. A designed bifunctional laccase/beta-1,3-1,4-glucanase enzyme shows synergistic sugar release from milled sugarcane bagasse (2013), Protein Eng. Des. Sel., 26, 15-23.
[Lee 2017a] Lee, J.M.; Moon, S.Y.; Kim, Y.R.; Kim, K.W.; Lee, B.J.; Kong, I.S. Improvement of thermostability and halostability of beta-1,3-1,4-glucanase by substituting hydrophobic residue for Lys(48) (2017), Int. J. Biol. Macromol., 94, 594-602.
[Baek 2017] Baek, S.C.; Ho, T.H.; Lee, H.W.; Jung, W.K.; Gang, H.S.; Kang, L.W.; Kim, H. Improvement of enzyme activity of beta-1,3-1,4-glucanase from Paenibacillus sp. X4 by error-prone PCR and structural insights of mutated residues (2017), Appl. Microbiol. Biotechnol., 101, 4073-4083 .
[Gao 2016] Gao, Z. Purification and characterization of a novel lichenase from Bacillus licheniformis GZ-2 (2016), Biotechnol. Appl. Biochem., 63, 249-256 .
[Niu 2017] Niu, C.; Zhu, L.; Hill, A.; Alex Speers, R.; Li, Q. Construction of a highly thermostable 1,3-1,4-beta-glucanase by combinational mutagenesis and its potential application in the brewing industry (2017), Biotechnol. Lett., 39, 113-122 .
[Zhang 2017] Zhang, B.; Liu, Y.; Yang, H.; Yan, Q.; Yang, S.; Jiang, Z.Q.; Li, S. Biochemical properties and application of a novel beta-1,3-1,4-glucanase from Paenibacillus barengoltzii (2017), Food Chem., 234, 68-75 .
[Lee 2017b] Lee, J.M.; Moon, S.Y.; Kim, Y.R.; Kim, K.W.; Lee, B.J.; Kong, I.S. Improvement of thermostability and halostability of endo-1,3-1,4-glucanase by substituting hydrophobic residue for Lys (2017), Int. J. Biol. Macromol., 94, 594-602 .
[Elgharbi 2017] Elgharbi, F.; Ben Hlima, H.; Ameri, R.; Bejar, S.; Hmida-Sayari, A. A trimeric and thermostable lichenase from B. pumilus US570 strain Biochemical and molecular characterization (2017), Int. J. Biol. Macromol., 95, 273-280 .
[Niu 2016a] Niu, Q.; Zhang, G.; Zhang, L.; Ma, Y.; Shi, Q.; Fu, W. Purification and characterization of a thermophilic 1,3-1,4-beta-glucanase from Bacillus methylotrophicus S2 isolated from booklice (2016), J. Biosci. Bioeng., 121, 503-508 .
[Niu 2016b] Niu, C.; Zhu, L.; Xu, X.; Li, Q. Rational design of disulfide bonds increases thermostability of a mesophilic 1,3-1,4-beta-glucanase from Bacillus terquilensis (2016), PLoS ONE, 11, e0154036 .
[Khan 2007] Khan, M.; Akbar, M.; Kitaoka, M.; Hayashi, K. A unique thermostable lichenase from Thermotoga maritima MSB8 with divergent substrate specificity (2007), Indian J. Biotechnol., 6, 315-320 .
[Yan 2018] Yan, Q.; Yang, H.; Jiang, Z.; Liu, E.; Yang, S. A novel thermostable beta-1,3-1,4-glucanase from Thermoascus aurantiacus and its application in oligosaccharide production from oat bran (2018), Carbohydr. Res., 469, 31-37 .
[Chaari 2019] Chaari, F.; Chaabouni, S.E. Fungal beta-1,3-1,4-glucanases production, proprieties and biotechnological applications (2019), J. Sci. Food. Agric., 99, 2657-2664 .
[Bernardi 2018] Bernardi, A.V.; de Gouvea, P.F.; Gerolamo, L.E.; Yonamine, D.K.; de Lourdes de Lima Balico, L.; Uyemura, S.A.; Dinamarco, T.M. Functional characterization of GH7 endo-1,4-beta-glucanase from Aspergillus fumigatus and its potential industrial application (2018), Protein Expr. Purif., 150, 1-11 .
[Schroeder 2018] Schroeder, C.; Burkhardt, C.; Busch, P.; Schirrmacher, G.; Claren, J.; Antranikian, G. Characterization of a theme C glycoside hydrolase family 9 endo-beta-glucanase from a biogas reactor metagenome (2018), Protein J., 37, 454-460 .
[Yuan 2020] Yuan, Y.; Zhang, X.; Zhang, H.; Wang, W.; Zhao, X.; Gao, J.; Zhou, Y. Degradative GH5 beta-1,3-1,4-glucanase PpBglu5A for glucan in Paenibacillus polymyxa KF-1 (2020), Process Biochem., 98, 183-192.